EC 4.2.1.20: tryptophan synthase (BRENDA) (part 5 of 7)
Reaction: 1-C-(indol-3-yl)glycerol 3-phosphate = indole + D-glyceraldehyde 3-phosphate

Protein in Pyrococcus furiosus: trpA (Q8U094) [Yamagata 2001]; studied in [Ogasahara 2003, Lee 2005]; trpB1 (Q8U093) [Hioki 2004, Murciano-Calles 2016, Buller 2016]; trpB1 (Q8U093) (beta chain 1) [Herger 2016]; trpB1 (Q8U093), trpA (Q8U094) (Q8U093 i.e. subunit TrpB1, Q8U094 i.e. subunit TrpA) [Buller 2015]
Reaction and mechanism in Pyrococcus furiosus: L-serine + 1-C-(indol-3-yl)glycerol 3-phosphate = L-tryptophan + D-glyceraldehyde 3-phosphate + H2O (also catalyses the conversion of serine and indole into tryptophan and water, and of indoleglycerol phosphate into indole and glyceraldehyde phosphate (the latter reaction was listed formerly as EC 4.2.1.8)) [Yamagata 2001, Ogasahara 2003]
Substrates and products in Pyrococcus furiosus: 1-(indol-3-yl)glycerol 3-phosphate -> D-glyceraldehyde 3-phosphate + indole (alpha-subunit of the bienzyme complex, alpha-reaction) [Yamagata 2001, Ogasahara 2003]; L-serine + indole -> L-tryptophan + H2O (beta-subunit of the bienzyme complex, beta-reaction) [Yamagata 2001, Ogasahara 2003]; L-serine + 1H-indole-5-carbaldehyde -> 5-formyl-L-tryptophan + H2O (substrate of mutant P12L/E17G/I68V/F274S/T292S/T321A) [Murciano-Calles 2016]; L-serine + 5-bromoindole -> 5-bromo-L-tryptophan + H2O [Murciano-Calles 2016]; L-serine + 5-bromoindole -> 5-bromo-L-tryptophan + H2O (substrate of mutant P12L/E17G/I68V/F274S/T292S/T321A) [Murciano-Calles 2016]; L-serine + 5-chloroindole -> 5-chloro-L-tryptophan + H2O (substrate of mutant P12L/E17G/I68V/F274S/T292S/T321A) [Murciano-Calles 2016]; L-serine + 5-hydroxyindole -> 5-hydroxy-L-tryptophan + H2O (substrate of mutant P12L/E17G/I68V/F274S/T292S/T321A) [Murciano-Calles 2016]; L-serine + 5-methoxyindole -> 5-methoxy-L-tryptophan + H2O (substrate of mutant P12L/E17G/I68V/F274S/T292S/T321A) [Murciano-Calles 2016]; L-serine + 5-methylindole -> 5-methyl-L-tryptophan + H2O (substrate of mutant P12L/E17G/I68V/F274S/T292S/T321A) [Murciano-Calles 2016]; L-serine + 5-nitroindole -> 5-nitro-L-tryptophan + H2O (substrate of mutant P12L/E17G/I68V/F274S/T292S/T321A) [Murciano-Calles 2016]; L-serine + indole -> L-tryptophan + H2O [Murciano-Calles 2016, Buller 2015]; L-serine + 1-C-(indol-3-yl)glycerol 3-phosphate -> L-tryptophan + D-glyceraldehyde 3-phosphate + H2O [Buller 2016]; L-threonine + 1-C-(indol-3-yl)glycerol 3-phosphate -> (2S,3S)-beta-methyltryptophan + D-glyceraldehyde 3-phosphate + H2O [Buller 2016]; native tryptophan synthase can also catalyze a productive reaction with L-threonine, leading to (2S,3S)-beta-methyltryptophan. Substitution occurs in vitro with a 3.4fold higher catalytic efficiency for Ser over Thr using saturating indole. Threonine binds efficiently but decreases the affinity for indole and disrupts the allosteric signaling that regulates the catalytic cycle [Buller 2016]; L-threonine + 2-methylindole -> 2-methyl-(2S,3S)-beta-methyltryptophan + H2O [Herger 2016]; L-threonine + 4-fluoroindole -> 4-fluoro-(2S,3S)-beta-methyltryptophan + H2O (reaction of mutant I16V/E17G/I68V/F95L/F274S/T292S/T321A/V384A) [Herger 2016]; L-threonine + 5-fluoroindole -> 5-fluoro-(2S,3S)-beta-methyltryptophan + H2O (reaction of mutant I16V/E17G/I68V/F95L/F274S/T292S/T321A/V384A) [Herger 2016]
Substrates and products in Pyrococcus furiosus: L-threonine + 6-methylindole -> 6-methyl-(2S,3S)-beta-methyltryptophan + H2O (reaction of mutant I16V/E17G/I68V/F95L/F274S/T292S/T321A/V384A) [Herger 2016]; L-threonine + 7-azaindole -> 7-aza-(2S,3S)-beta-methyltryptophan + H2O (reaction of mutant I16V/E17G/I68V/F95L/F274S/T292S/T321A/V384A) [Herger 2016]; L-threonine + indole -> (2S,3S)-beta-methyltryptophan + H2O [Herger 2016]
KM in Pyrococcus furiosus: thermodynamic parameters of subunit association, kinetics [Ogasahara 2003]; 0.009 mM for indole (mutant P12L/E17G/I68V/F274S/T292S/T321A, pH 8.0, 75°C) [Murciano-Calles 2016]; 0.042 mM for indole (mutant M144T/N166D, pH 8.0, 75°C) [Murciano-Calles 2016]; 0.077 mM for indole (wild-type, pH 8.0, 75°C) [Murciano-Calles 2016]; 0.02 mM for 1-C-(indol-3-yl)glycerol 3-phosphate (cosubstrate L-serine, pH 8.0, temperature not specified in the publication) [Buller 2016]; 0.6 mM for L-serine (pH 8.0, temperature not specified in the publication) [Buller 2016]; 1.3 mM for L-threonine (pH 8.0, temperature not specified in the publication) [Buller 2016]; 1.4 mM for 1-C-(indol-3-yl)glycerol 3-phosphate (cosubstrate L-threonine, pH 8.0, temperature not specified in the publication) [Buller 2016]; 0.6 mM for L-serine (wild-type holoenzyme, pH 8.0, 75°C) [Buller 2015]; 0.7 mM for L-serine (subunit TrpB1, mutant P12L/E17G/I68V/F274S/T292S/T321A, pH 8.0, 75°C) [Buller 2015]; 0.84 mM for L-serine (subunit TrpB1, mutant T292S, pH 8.0, 75°C) [Buller 2015]; 1.2 mM for L-serine (subunit TrpB1, mutant E17G/I68V/F274S/T292S/T321A, pH 8.0, 75°C) [Buller 2015]; 1.2 mM for L-serine (subunit TrpB1, wild-type, pH 8.0, 75°C) [Buller 2015]; 8.7 mM for indole (subunit TrpB1, mutant P12L/E17G/I68V/F274S/T292S/T321A, pH 8.0, 75°C) [Buller 2015]; 11 mM for indole (subunit TrpB1, mutant E17G/I68V/F274S/T292S/T321A, pH 8.0, 75°C) [Buller 2015]; 14 mM for indole (subunit TrpB1, mutant T292S, pH 8.0, 75°C) [Buller 2015]; 20 mM for indole (wild-type holoenzyme, pH 8.0, 75°C) [Buller 2015]; 77 mM for indole (subunit TrpB1, wild-type, pH 8.0, 75°C) [Buller 2015]
kcat in Pyrococcus furiosus: 0.31 s-1 for indole (wild-type, pH 8.0, 75°C) [Murciano-Calles 2016]; 0.83 s-1 for indole (mutant M144T/N166D, pH 8.0, 75°C) [Murciano-Calles 2016]; 2.9 s-1 for indole (mutant P12L/E17G/I68V/F274S/T292S/T321A, pH 8.0, 75°C) [Murciano-Calles 2016]; 0.61 s-1 for L-threonine (pH 8.0, temperature not specified in the publication) [Buller 2016]; 1 s-1 for L-serine (pH 8.0, temperature not specified in the publication) [Buller 2016]; 0.31 s-1 for indole (subunit TrpB1, wild-type, pH 8.0, 75°C) [Buller 2015]; 1 s-1 for indole (wild-type holoenzyme, pH 8.0, 75°C) [Buller 2015]; 1.1 s-1 for indole (subunit TrpB1, mutant T292S, pH 8.0, 75°C) [Buller 2015]; 2.2 s-1 for indole (subunit TrpB1, mutant E17G/I68V/F274S/T292S/T321A, pH 8.0, 75°C) [Buller 2015]; 2.9 s-1 for indole (subunit TrpB1, mutant P12L/E17G/I68V/F274S/T292S/T321A, pH 8.0, 75°C) [Buller 2015]
kcat/KM in Pyrococcus furiosus: 4 mM-1 s-1 for indole (wild-type, pH 8.0, 75°C) [Murciano-Calles 2016]; 20 mM-1 s-1 for indole (mutant M144T/N166D, pH 8.0, 75°C) [Murciano-Calles 2016]; 30 mM-1 s-1 for indole (mutant P12L/E17G/I68V/F274S/T292S/T321A, pH 8.0, 75°C) [Murciano-Calles 2016]; 0.46 mM-1 s-1 for 1-C-(indol-3-yl)glycerol 3-phosphate (cosubstrate L-threonine, pH 8.0, temperature not specified in the publication) [Buller 2016]; 0.47 mM-1 s-1 for L-threonine (pH 8.0, temperature not specified in the publication) [Buller 2016]; 1.6 mM-1 s-1 for L-serine (pH 8.0, temperature not specified in the publication) [Buller 2016]; 50 mM-1 s-1 for 1-C-(indol-3-yl)glycerol 3-phosphate (cosubstrate L-serine, pH 8.0, temperature not specified in the publication) [Buller 2016]; 4 mM-1 s-1 for indole (subunit TrpB1, wild-type, pH 8.0, 75°C) [Buller 2015]; 50 mM-1 s-1 for indole (wild-type holoenzyme, pH 8.0, 75°C) [Buller 2015]; 78 mM-1 s-1 for indole (subunit TrpB1, mutant T292S, pH 8.0, 75°C) [Buller 2015]; 200 mM-1 s-1 for indole (subunit TrpB1, mutant E17G/I68V/F274S/T292S/T321A, pH 8.0, 75°C) [Buller 2015]; 330 mM-1 s-1 for indole (subunit TrpB1, mutant P12L/E17G/I68V/F274S/T292S/T321A, pH 8.0, 75°C) [Buller 2015]
Function in Pyrococcus furiosus: physiological function (as part of its native alphabetabetaalpha complex, subunit TrpB efficiently produces tryptophan and tryptophan analogs. Activity drops considerably when it is used as a stand-alone catalyst without the alpha-subunit. This lost activity can be recovered by mutations that reproduce the effects of complexation with the alpha-subunit) [Buller 2015]
Variants in Pyrococcus furiosus: M144T/N166D (5fold increase in catalytic efficiency) [Murciano-Calles 2016]; P12L/E17G/I68V/F274S/T292S/T321A (9fold increase in kcat with an equivalent decrease in KM) [Murciano-Calles 2016]; I16V/E17G/I68V/F95L/F274S/T292S/T321A/V384A (significant increase in activity with L-threonine) [Herger 2016]; E17G/I68V/F274S/T292S/T321A (mutation in subunit TrpB1, 50fold increase of catalytic efficiency of isolated beta subunit) [Buller 2015]; P12L/E17G/I68V/F274S/T292S/T321A (mutation in subunit TrpB1, 80fold increase of catalytic efficiency of isolated beta subunit) [Buller 2015]; T292S (mutation in subunit TrpB1, 20fold increase of catalytic efficiency of isolated beta subunit) [Buller 2015]
Subunits in Pyrococcus furiosus: dimer (2 * 42500, recombinant beta-subunit, SDS-PAGE) [Ogasahara 2003]; monomer (1 * 27500, recombinant alpha-subunit, SDS-PAGE) [Ogasahara 2003]; high association constant for the hyperthermophile enzyme subunits, pH-dependence of the molecular weights [Ogasahara 2003]; tetramer (2 * 275000 + 2 * 42500, recombinant alpha2beta2 enzyme complex, SDS-PAGE) [Ogasahara 2003]
Molecular weight in Pyrococcus furiosus: 27500 Da (alpha-subunit monomer, ultracentrifugation sedimentation equilibrium) [Ogasahara 2003]; 42500 Da (2 * 275000 + 2 * 42500, recombinant alpha2beta2 enzyme complex, SDS-PAGE) [Ogasahara 2003]; 42500 Da (2 * 42500, recombinant beta-subunit, SDS-PAGE) [Ogasahara 2003]; 84000-88000 Da (beta-subunit dimer, ultracentrifugation sedimentation equilibrium) [Ogasahara 2003]; 140000 Da (enzyme complex alpha2beta2, ultracentrifugation sedimentation equilibrium) [Ogasahara 2003]; 275000 Da (2 * 275000 + 2 * 42500, recombinant alpha2beta2 enzyme complex, SDS-PAGE) [Ogasahara 2003]
Thermal stability in Pyrococcus furiosus: the alpha-subunit of the enzyme has extremely high thermostability, due to increase in ion pairs, decrease in cavity volume, and entropic effects, not by hydrophobic interactions [Yamagata 2001]; inactivation temperature of the alpha-subunit is enhanced by the formation of the enzyme complex alpha2beta2 by 17°C [Ogasahara 2003]; 84 °C (1 h, 50% residual activity, mutant E17G/I68V/F274S/T292S/T321A) [Buller 2015]; 87 °C (1 h, 50% residual activity, mutant P12L/E17G/I68V/F274S/T292S/T321A) [Buller 2015]; 95 °C (1 h, 50% residual activity, wild-type holoenzyme, wild-type subunit TrpB1 and mutant T292S) [Buller 2015]
Crystal structure in Pyrococcus furiosus: purified recombinant alpha-subunit, hanging drop vapour diffusion method, 10°C, reservoir solution: 0.1 M MES-NaOH, pH 6.5, 12% PEG 20000, X-ray diffraction structure determination and analysis at 2.0 A resolution [Yamagata 2001]; hanging drop vapour diffusion method, crystal structure of the alpha2beta2 complex, crystals belong to the orthorhombic space group of P2(1)2(1)2(1) with unit cell dimensions of a = 89.1 A, b = 220.3 A, c = 292.6 A [Lee 2005]; crystal structure of tryptophan synthase beta2 subunit determined at 2.2 A resolution, hanging drop vapour diffusion method. Crystals belong to the orthorhombic space group P2(1)2(1)2(1) with unit cell dimensions of a = 84.8 A, b = 110.5 A, c = 160.0 A [Hioki 2004]; wild-type in complex with L-threonine, to 1.54 A. L-threonine binds non-covalently, no formation of an electrophilic amino-acrylate intermediate. With mutant I16V/E17G/I68V/F95L/F274S/T292S/T321A/V384A, the species is formed [Herger 2016]
Cloning in Pyrococcus furiosus: overexpression of the alpha-subunit in Escherichia coli [Yamagata 2001]; genes trpA encoding the alpha-subunit and trpB encoding the beta-subunit are coexpressed or expressed individually in Escherichia coli strain JM109 [Ogasahara 2003]
Purification in Pyrococcus furiosus: recombinant alpha-subunit from Escherichia coli [Yamagata 2001]; recombinant alpha-subunit, beta-subunit, and enzyme complex expressed in Escherichia coli [Ogasahara 2003]
Names used in Pyrococcus furiosus: TrpB1 [Murciano-Calles 2016, Buller 2015]; TrpB1 (beta subunit) [Buller 2016]

Protein in Thermococcus kodakarensis: hyperthermophilic archaeon, strain KOD1, alpha- and beta-subunit are encoded by genes Tk-trpA and Tk-trpB [Tang 2000]; trpA (Q9YGA9), trpB2 (Q5JDJ1), trpB1 (Q9YGB0) (trpA (Q9YGA9), trpB2 (Q5JDJ1): Q9YGA9: alpha-subunit, Q5JDJ1: beta-subunit TrpB2; trpA (Q9YGA9), trpB1 (Q9YGB0): Q9YGA9: alpha-subunit, Q9YGB0: beta-subunit TrpB1) [Hiyama 2014a]; trpB1 (Q9YGB0), trpA (Q9YGA9) (Q9YGB0: tryptophan synthase beta chain 1 (TrpB1), Q9YGA9: tryptophan synthase alpha chain (TrpA)) [Hiyama 2014b]
Reaction and mechanism in Thermococcus kodakarensis: L-serine + 1-C-(indol-3-yl)glycerol 3-phosphate = L-tryptophan + D-glyceraldehyde 3-phosphate + H2O (also catalyses the conversion of serine and indole into tryptophan and water, and of indoleglycerol phosphate into indole and glyceraldehyde phosphate (the latter reaction was listed formerly as EC 4.2.1.8)) [Tang 2000]
Natural substrates and products in Thermococcus kodakarensis: indoleglycerol phosphate <=> indole + D-glyceraldehyde 3-phosphate (the reaction is catalyzed by the tryptophan synthase alpha-subunit TrpA) [Hiyama 2014a]; L-serine + 1-C-(indol-3-yl)glycerol 3-phosphate => L-tryptophan + D-glyceraldehyde 3-phosphate + H2O (overall reaction) [Hiyama 2014a]; L-serine + 1-C-(indol-3-yl)glycerol 3-phosphate -> L-tryptophan + D-glyceraldehyde 3-phosphate + H2O (the last two steps of L-tryptophan biosynthesis are catalyzed by Trp synthase, a heterotetramer composed of TrpA and TrpB. TrpB catalyzes the condensation of indole, synthesized by TrpA, and serine to Trp) [Hiyama 2014a]; L-serine + indole => L-tryptophan + H2O (the reaction is catalyzed by the tryptophan synthase beta-subunit paralogs TrpB1 and TrpB2) [Hiyama 2014a]; L-serine + 1-C-(indol-3-yl)glycerol 3-phosphate -> L-tryptophan + D-glyceraldehyde 3-phosphate + H2O [Hiyama 2014b]
Substrates and products in Thermococcus kodakarensis: 1-(indol-3-yl)glycerol 3-phosphate -> D-glyceraldehyde 3-phosphate + indole (alpha-subunit of the bienzyme complex, alpha-reaction, the consumption of indole in the beta-reaction is necessary for optimal activity) [Tang 2000]; L-serine + indole -> L-tryptophan + H2O (beta-subunit of the bienzyme complex, beta-reaction) [Tang 2000]; structure-activity relationship dependent on temperature for alpha- and beta-subunit [Tang 2000]; L-serine + 1-C-(indol-3-yl)glycerol 3-phosphate -> L-tryptophan + D-glyceraldehyde 3-phosphate + H2O (subunit TrpB catalyzes the condensation of indole, synthesized by subunit TrpA, and serine to Trp) [Hiyama 2014a]; L-serine + indole -> L-tryptophan + H2O (reaction is catalyzed by the beta-subunit, TrpB1 or TRpB2. TrpB1 is activated by the addition of the alpha-subunit TrpA and subsequent complex formation, whereas the activity of TrpB2 is not significantly affected by TrpA) [Hiyama 2014a]; both subunit TrpB1 and TrpB2 show trace levels of serine deaminase activity by converting L-serine to pyruvate and ammonia [Hiyama 2014a]; L-serine + indole -> L-tryptophan + H2O [Hiyama 2014b]
KM in Thermococcus kodakarensis: 0.0076 mM for indole (pH 7.5, 85°C, reaction catalyzed by TrpB2 in presence of subunit TrpA) [Hiyama 2014a]; 0.0076 mM for L-serine (subunit TrpB2 plus subunit TrpA, at pH 7.5 and 85°C) [Hiyama 2014a]; 0.0081 mM for indole (pH 7.5, 85°C, reaction catalyzed by TrpB1) [Hiyama 2014a]; 0.0081 mM for L-serine (subunit TrpB2, at pH 7.5 and 85°C) [Hiyama 2014a]; 0.035 mM for indole (pH 7.5, 85°C, reaction catalyzed by TrpB1 in presence of subunit TrpA) [Hiyama 2014a]; 0.035 mM for L-serine (subunit TrpB1 plus subunit TrpA, at pH 7.5 and 85°C) [Hiyama 2014a]; 0.0629 mM for indole (pH 7.5, 85°C, reaction catalyzed by TrpB2) [Hiyama 2014a]; 0.629 mM for L-serine (subunit TrpB1, at pH 7.5 and 85°C) [Hiyama 2014a]; 0.035 mM for indole (pH 7.5, 85°C, he reaction is catalyzed by TrpB1) [Hiyama 2014b]; 0.0629 mM for indole (pH 7.5, 85°C, the reaction is catalyzed by the complex of TrpB1 and TrpA) [Hiyama 2014b]
kcat in Thermococcus kodakarensis: 0.39 s-1 for indole (pH 7.5, 85°C, reaction catalyzed by TrpB2) [Hiyama 2014a]; 0.39 s-1 for indole (pH 7.5, 85°C, reaction catalyzed by TrpB2 in presence of subunit TrpA) [Hiyama 2014a]; 0.39 s-1 for L-serine (subunit TrpB2 plus subunit TrpA, at pH 7.5 and 85°C) [Hiyama 2014a]; 0.39 s-1 for L-serine (subunit TrpB2, at pH 7.5 and 85°C) [Hiyama 2014a]; 1.04 s-1 for indole (pH 7.5, 85°C, reaction catalyzed by TrpB1) [Hiyama 2014a]; 1.04 s-1 for L-serine (subunit TrpB1, at pH 7.5 and 85°C) [Hiyama 2014a]; 3.46 s-1 for indole (pH 7.5, 85°C, reaction catalyzed by TrpB1 in presence of subunit TrpA) [Hiyama 2014a]; 3.46 s-1 for L-serine (subunit TrpB1 plus subunit TrpA, at pH 7.5 and 85°C) [Hiyama 2014a]; 1.04 s-1 for indole (pH 7.5, 85°C, the reaction is catalyzed by the complex of TrpB1 and TrpA) [Hiyama 2014b]; 3.46 s-1 for indole (pH 7.5, 85°C, he reaction is catalyzed by TrpB1) [Hiyama 2014b]
kcat/KM in Thermococcus kodakarensis: 17 mM-1 s-1 for indole (pH 7.5, 85°C, reaction catalyzed by TrpB1) [Hiyama 2014a]; 17 mM-1 s-1 for L-serine (subunit TrpB2, at pH 7.5 and 85°C) [Hiyama 2014a]; 48 mM-1 s-1 for indole (pH 7.5, 85°C, reaction catalyzed by TrpB2) [Hiyama 2014a]; 48 mM-1 s-1 for L-serine (subunit TrpB1, at pH 7.5 and 85°C) [Hiyama 2014a]; 51 mM-1 s-1 for indole (pH 7.5, 85°C, reaction catalyzed by TrpB2 in presence of subunit TrpA) [Hiyama 2014a]; 51 mM-1 s-1 for L-serine (subunit TrpB2 plus subunit TrpA, at pH 7.5 and 85°C) [Hiyama 2014a]; 99 mM-1 s-1 for indole (pH 7.5, 85°C, reaction catalyzed by TrpB1 in presence of subunit TrpA) [Hiyama 2014a]; 99 mM-1 s-1 for L-serine (subunit TrpB1 plus subunit TrpA, at pH 7.5 and 85°C) [Hiyama 2014a]; 17 mM-1 s-1 for indole (pH 7.5, 85°C, the reaction is catalyzed by the complex of TrpB1 and TrpA) [Hiyama 2014b]; 99 mM-1 s-1 for indole (pH 7.5, 85°C, he reaction is catalyzed by TrpB1) [Hiyama 2014b]
Specific activity in Thermococcus kodakarensis: activity of the prified recombinant individually expressed subunits is 10fold lower than the activity of the native enzyme complex [Tang 2000]; 8.5 µmol/min/mg (alpha-reaction, purified enzyme complex) [Tang 2000]; 110 µmol/min/mg (overall activity, purified enzyme complex) [Tang 2000]; 119 µmol/min/mg (beta-reaction, purified enzyme complex) [Tang 2000]
Function in Thermococcus kodakarensis: malfunction (tryptophan synthase is composed of subunit TrpA and subunit TrpB. Thermococcus kodakarensis possess two paralogs of subunit B, TrpB1 and TrpB2. TrpB1 and TrpB2 both contribute to Trp biosynthesis. TrpB2 catalyzes the TrpB reaction but does not interact with TrpA as in the case of TrpB1. The double-deletion mutant (DELTAtrpB1DELTAtrpB2) displays Trp auxotrophy, whereas individual single mutants (DELTAB1 and DELTAB2 strains) do not) [Hiyama 2014a]; metabolism (the last two steps of L-tryptophan biosynthesis are catalyzed by Trp synthase, a heterotetramer composed of TrpA and TrpB. TrpB catalyzes the condensation of indole, synthesized by TrpA, and serine to Trp. Thermococcus kodakarensis possesses two paralogs of subunit B, TrpB1 and TrpB2. TrpB1 and TrpB2 both contribute to Trp biosynthesis) [Hiyama 2014a]; malfunction (double-deletion mutant (DELTAtrpB1DELTAtrpB2) displays Trp auxotrophy, whereas individual single mutants (DELTAtrpB1 and DELTAtrpB2 strains) do not. To examine the capacity of TrpB1 and TrpB2 in Trp synthesis via indole salvage, DtrpEB1 and DtrpEB2 mutant strains are constructed using strain KUW1 (DELTApyrFDtrpE) as a host, eliminating the route for endogenous indole synthesis. Indole complements the Trp auxotrophies of DELTAtrpEB1 (DELTApyrFDELTAtrpEDELTAtrpB1) and DELTAtrpEB2 (DELTApyrFDELTAtrpEDELTAtrpB2) to similar levels. The results indicate that TrpB1 and TrpB2 both contribute to Trp biosynthesis in Thermococcus kodakarensis and can utilize free indole, and that indole salvage does not necessarily rely on TrpB2 to a greater extent) [Hiyama 2014b]; metabolism (the enzyme is involved in L-tryptophan biosynthesis) [Hiyama 2014b]
Subunits in Thermococcus kodakarensis: dimer (recombinant beta-subunit, SDS-PAGE and gel filtration) [Tang 2000]; monomer (recombinant alpha-subunit, SDS-PAGE and gel filtration) [Tang 2000]; tetramer (alpha2beta2 enzyme complex, SDS-PAGE and gel filtration) [Tang 2000]; heterotetramer (2 * 27700 (subunit TrpA) + 2 * 42600 (subunit TrpB1), calculated from sequence, tryptophan synthase is composed of subunit TrpA and subunit TrpB. Thermococcus kodakarensis possess two paralogs of subunit B, TrpB1 and TrpB2. TrpB2 catalyzes the TrpB reaction but does not interact with TrpA as in the case of TrpB1) [Hiyama 2014a]; heterotetramer (2 * 27700 (subunit TrpA) + 2 * 49300 (subunit TrpB2), calculated from sequence, tryptophan synthase is composed of subunit TrpA and subunit TrpB. Thermococcus kodakarensis possess two paralogs of subunit B, TrpB1 and TrpB2. TrpB2 catalyzes the TrpB reaction but does not interact with TrpA as in the case of TrpB1) [Hiyama 2014a]; heterotetramer (2 * 20800 + 2 * 67400, heterotetramer from subunits TrpA and TrpB1, SDS-PAGE) [Hiyama 2014a]; heterotetramer (2 * 27700 + 2 * 42600, heterotetramer from subunits TrpA and TrpB1, calculated from amino acid sequence) [Hiyama 2014a]; heterotetramer (alpha,beta,beta,alpha heterotetramer) [Hiyama 2014b]
Molecular weight in Thermococcus kodakarensis: 20800 Da (2 * 20800 + 2 * 67400, heterotetramer from subunits TrpA and TrpB1, SDS-PAGE) [Hiyama 2014a]; 27700 Da (2 * 27700 (subunit TrpA) + 2 * 42600 (subunit TrpB1), calculated from sequence, tryptophan synthase is composed of subunit TrpA and subunit TrpB. Thermococcus kodakarensis possess two paralogs of subunit B, TrpB1 and TrpB2. TrpB2 catalyzes the TrpB reaction but does not interact with TrpA as in the case of TrpB1) [Hiyama 2014a]; 27700 Da (2 * 27700 (subunit TrpA) + 2 * 49300 (subunit TrpB2), calculated from sequence, tryptophan synthase is composed of subunit TrpA and subunit TrpB. Thermococcus kodakarensis possess two paralogs of subunit B, TrpB1 and TrpB2. TrpB2 catalyzes the TrpB reaction but does not interact with TrpA as in the case of TrpB1) [Hiyama 2014a]; 27700 Da (2 * 27700 + 2 * 42600, heterotetramer from subunits TrpA and TrpB1, calculated from amino acid sequence) [Hiyama 2014a]; 42600 Da (2 * 27700 (subunit TrpA) + 2 * 42600 (subunit TrpB1), calculated from sequence, tryptophan synthase is composed of subunit TrpA and subunit TrpB. Thermococcus kodakarensis possess two paralogs of subunit B, TrpB1 and TrpB2. TrpB2 catalyzes the TrpB reaction but does not interact with TrpA as in the case of TrpB1) [Hiyama 2014a]; 42600 Da (2 * 27700 + 2 * 42600, heterotetramer from subunits TrpA and TrpB1, calculated from amino acid sequence) [Hiyama 2014a]; 49300 Da (2 * 27700 (subunit TrpA) + 2 * 49300 (subunit TrpB2), calculated from sequence, tryptophan synthase is composed of subunit TrpA and subunit TrpB. Thermococcus kodakarensis possess two paralogs of subunit B, TrpB1 and TrpB2. TrpB2 catalyzes the TrpB reaction but does not interact with TrpA as in the case of TrpB1) [Hiyama 2014a]; 67400 Da (2 * 20800 + 2 * 67400, heterotetramer from subunits TrpA and TrpB1, SDS-PAGE) [Hiyama 2014a]; 140600 Da (heterotetramer from subunits TrpA and TrpB1, calculated from amino acid sequence) [Hiyama 2014a]; 127000 Da (2 * 27700 (alpha) + 2 * 67400 (beta), alpha,beta,beta,alpha heterotetramer, calculated from sequence) [Hiyama 2014b]
pH optimum in Thermococcus kodakarensis: 7 (alpha-and beta-reaction) [Tang 2000]; 8.5 (overall reaction) [Tang 2000]; 7.5 (assay at) [Hiyama 2014a]
Temperature optimum in Thermococcus kodakarensis: 70 °C (alpha-reaction) [Tang 2000]; 80 °C (overall reaction) [Tang 2000]; 90 °C (beta-reaction) [Tang 2000]; 85 °C (assay at) [Hiyama 2014a]
Temperature range in Thermococcus kodakarensis: 40-85 °C (recombinant alpha-subunit shows low activity at all temperatures) [Tang 2000]; 70-100 °C (recombinant beta-subunit, low activity below 70°C, increasing activity from 70°C to 100°C, at 100°C the activity is similar to the native enzyme complex) [Tang 2000]
Thermal stability in Thermococcus kodakarensis: heat treatment for purification of the recombinant alpha- and beta-subunits, individually expressed, reveals that both the 2 subunits are required for stabilizationof the activity [Tang 2000]
Cloning in Thermococcus kodakarensis: independent expression of alpha- and beta-subunit encoded by genes Tk-trpA and Tk-trpB in Escherichia coli [Tang 2000]; expressed in Escherichia coli BL21 cells [Hiyama 2014a]; expression in Escherichia coli [Hiyama 2014a, Hiyama 2014b]
Purification in Thermococcus kodakarensis: native enzyme complex, and recombinant alpha- and beta-subunit from expression in Escherichia coli [Tang 2000]; Resource 15 ISO column chromatography, Resource Q column chromatography, and Superdex 200 gel filtration [Hiyama 2014a]
Names used in Thermococcus kodakarensis: Trp synthase [Hiyama 2014a]; TrpB1 (tryptophan synthase beta-subunit paralog) [Hiyama 2014a]; TrpB2 (tryptophan synthase beta-subunit paralog) [Hiyama 2014a]; TrpA (TrpB1 and TrpA form a complex) [Hiyama 2014b]; TrpB1 (TrpB1 and TrpA form a complex) [Hiyama 2014b]

Protein in Thermotoga maritima: hyperthermophile, alpha-subunit TrpA and beta-subunit TrpB1 are encoded by the 2 genes trpA and trpB1 in the trp operon, and by a trpB2 gene outside the operon [Hettwer 2002]; trpB1 (P50909) [Murciano-Calles 2016]; studied in [Busch 2014]
Reaction and mechanism in Thermotoga maritima: L-serine + 1-C-(indol-3-yl)glycerol 3-phosphate = L-tryptophan + D-glyceraldehyde 3-phosphate + H2O (also catalyses the conversion of serine and indole into tryptophan and water, and of indoleglycerol phosphate into indole and glyceraldehyde phosphate (the latter reaction was listed formerly as EC 4.2.1.8)) [Hettwer 2002]
Substrates and products in Thermotoga maritima: 1-(indol-3-yl)glycerol 3-phosphate -> D-glyceraldehyde 3-phosphate + indole (alpha-subunit of the bienzyme complex, alpha-reaction) [Hettwer 2002]; L-serine + indole -> L-tryptophan + H2O (beta-subunit of the bienzyme complex, beta-reaction) [Hettwer 2002]; indole is channeled to the active site of the beta-subunit, the TrpB2 homodimer has a high catalytic efficiency due to a low Km for indole, it functions as a rescue protein for indole to prevent the escape of the costly hydrophobic metabolite at the hig growing temperatures of the hyperthermophile [Hettwer 2002]; L-serine + 1H-indole-5-carbaldehyde -> 5-formyl-L-tryptophan + H2O (substrate of mutant M145T/N167D, 32% yield) [Murciano-Calles 2016]; L-serine + 5-bromoindole -> 5-bromo-L-tryptophan + H2O (substrate of mutant M145T/N167D, 25% yield) [Murciano-Calles 2016]; L-serine + 5-chloroindole -> 5-chloro-L-tryptophan + H2O (substrate of mutant M145T/N167D, 93% yield) [Murciano-Calles 2016]; L-serine + 5-cyanoindole -> 5-cyano-L-tryptophan + H2O (substrate of mutant M145T/N167D, 49% yield) [Murciano-Calles 2016]; L-serine + 5-hydroxyindole -> 5-hydroxy-L-tryptophan + H2O (substrate of mutant M145T/N167D, 93% yield) [Murciano-Calles 2016]; L-serine + 5-methoxyindole -> 5-methoxy-L-tryptophan + H2O (substrate of mutant M145T/N167D, 76% yield) [Murciano-Calles 2016]; L-serine + 5-methylindole -> 5-methyl-L-tryptophan + H2O (substrate of mutant M145T/N167D, 91% yield) [Murciano-Calles 2016]; L-serine + 5-nitroindole -> 5-nitro-L-tryptophan + H2O (substrate of mutant M145T/N167D, 88% yield) [Murciano-Calles 2016]; L-serine + indole -> L-tryptophan + H2O [Murciano-Calles 2016, Busch 2014]; TrpB2 subunits of tryptophan synthase are O-phospho-L-serine dependent tryptophan synthases, whereas TrpB1 enzymes catalyze the L-serine dependent synthesis of tryptophan [Busch 2014]; O-phospho-L-serine + indole -> L-tryptophan + phosphate [Busch 2014]
KM in Thermotoga maritima: steady state kinetics [Hettwer 2002]; 0.025 mM for indole (pH 7.5, 80°C, recombinant (TrpA-TrpB1)2 tetrameric complex, beta-reaction) [Hettwer 2002]; 0.04 mM for indole (pH 7.5, 80°C, recombinant TrpB1, beta-reaction) [Hettwer 2002]; 0.19 mM for 1-(indol-3-yl)glycerol 3-phosphate (pH 7.5, 80°C, recombinant (TrpA-TrpB1)2 tetrameric complex, alpha-reaction) [Hettwer 2002]; 1.62 mM for 1-(indol-3-yl)glycerol 3-phosphate (pH 7.5, 80°C, recombinant TrpA, alpha-reaction) [Hettwer 2002]; 3.7 mM for L-serine (pH 7.5, 80°C, recombinant (TrpA-TrpB1)2 tetrameric complex, beta-reaction) [Hettwer 2002]; 110 mM for L-serine (pH 7.5, 80°C, recombinant TrpB1, beta-reaction) [Hettwer 2002]; 0.025 mM for indole (mutant T292S, pH 8.0, 75°C) [Murciano-Calles 2016]; 0.026 mM for indole (mutant P19G/I69V/T292S, pH 8.0, 75°C) [Murciano-Calles 2016]; 0.032 mM for indole (mutant M145T/N167D, pH 8.0, 75°C) [Murciano-Calles 2016]; 0.033 mM for indole (wild-type, pH 8.0, 75°C) [Murciano-Calles 2016]; 0.072 mM for indole (mutant P14L/P19G/I69V/L274S/T292S, pH 8.0, 75°C) [Murciano-Calles 2016]; 0.316 mM for O-phospho-L-serine (pH 7.5, 80°C) [Busch 2014]; 50.2 mM for L-serine (pH 7.5, 80°C) [Busch 2014]
kcat in Thermotoga maritima: 0.174 s-1 for 1-(indol-3-yl)glycerol 3-phosphate (pH 7.5, 80°C, recombinant TrpA, alpha-reaction) [Hettwer 2002]; 3.8 s-1 for L-serine (pH 7.5, 80°C, recombinant TrpB1, beta-reaction) [Hettwer 2002]; 4.2 s-1 for indole (pH 7.5, 80°C, recombinant TrpB1, beta-reaction) [Hettwer 2002]; 5.6 s-1 for 1-(indol-3-yl)glycerol 3-phosphate (pH 7.5, 80°C, recombinant (TrpA-TrpB1)2 tetrameric complex, alpha-reaction) [Hettwer 2002]; 8 s-1 for L-serine (pH 7.5, 80°C, recombinant (TrpA-TrpB1)2 tetrameric complex, beta-reaction) [Hettwer 2002]; 10 s-1 for indole (pH 7.5, 80°C, recombinant (TrpA-TrpB1)2 tetrameric complex, beta-reaction) [Hettwer 2002]; 0.11 s-1 for indole (mutant P14L/P19G/I69V/L274S/T292S, pH 8.0, 75°C) [Murciano-Calles 2016]; 1.28 s-1 for indole (wild-type, pH 8.0, 75°C) [Murciano-Calles 2016]; 3.3 s-1 for indole (mutant M145T/N167D, pH 8.0, 75°C) [Murciano-Calles 2016]; 5.8 s-1 for indole (mutant T292S, pH 8.0, 75°C) [Murciano-Calles 2016]; 9.8 s-1 for indole (mutant P19G/I69V/T292S, pH 8.0, 75°C) [Murciano-Calles 2016]; 0.414 s-1 for O-phospho-L-serine (pH 7.5, 80°C) [Busch 2014]; 0.44 s-1 for L-serine (pH 7.5, 80°C) [Busch 2014]
kcat/KM in Thermotoga maritima: 20 mM-1 s-1 for indole (mutant P14L/P19G/I69V/L274S/T292S, pH 8.0, 75°C) [Murciano-Calles 2016]; 39 mM-1 s-1 for indole (wild-type, pH 8.0, 75°C) [Murciano-Calles 2016]; 100 mM-1 s-1 for indole (mutant M145T/N167D, pH 8.0, 75°C) [Murciano-Calles 2016]; 230 mM-1 s-1 for indole (mutant T292S, pH 8.0, 75°C) [Murciano-Calles 2016]; 380 mM-1 s-1 for indole (mutant P19G/I69V/T292S, pH 8.0, 75°C) [Murciano-Calles 2016]; 0.0087 mM-1 s-1 for L-serine (pH 7.5, 80°C) [Busch 2014]; 1.3 mM-1 s-1 for O-phospho-L-serine (pH 7.5, 80°C) [Busch 2014]
Variants in Thermotoga maritima: M145T/N167D (mutant accepts various substrates with substitutions in position 5 of indole) [Murciano-Calles 2016]; P14L/P19G/I69V/L274S/T292S (2fold decrease in catalytic efficiency) [Murciano-Calles 2016]; P19G/I69V/T292S (10fold increase in catalytic efficiency) [Murciano-Calles 2016]; T292S (7fold increase in catalytic efficiency) [Murciano-Calles 2016]
Subunits in Thermotoga maritima: dimer (TrpB2 does not bind to the alpha-subunit and forms homodimers, TrpB1 alone forms homodimers) [Hettwer 2002]; monomer (TrpA alone forms monomers) [Hettwer 2002]; recombinantly expressed alpha-subunit forms monomers of 26.7 kDa, while the recombinant beta-subunits B1 and B2 both form dimers of 49.4 and 61.7 kDa, respectively [Hettwer 2002]; tetramer (alphabetabetaalpha complex of TRpA and TrpB1, sedimentation equilibrium) [Hettwer 2002]
Molecular weight in Thermotoga maritima: 26200 Da (recombinant TrpA monomer, sedimentation equilibrium) [Hettwer 2002]; 91000 Da (recombinant TrpB1 dimer, sedimentation equilibrium) [Hettwer 2002]; 98000 Da (recombinant TrpB2 dimer, sedimentation equilibrium) [Hettwer 2002]; 140000 Da (recombinant alphabetabetaalpha complex of TRpA and TrpB1, sedimentation equilibrium) [Hettwer 2002]
pH optimum in Thermotoga maritima: 7.5 (assay at) [Hettwer 2002]
Temperature optimum in Thermotoga maritima: 30-60 °C (alpha-reaction assay at) [Hettwer 2002]; 80 °C (beta-reaction assay at) [Hettwer 2002]
Cloning in Thermotoga maritima: genes trpA, trpB1, and trpB2, expression in Escherichia coli [Hettwer 2002]; expression in Escherichia coli [Busch 2014]
Purification in Thermotoga maritima: recombinant TrpA, TrpB1, and TrpB2 from Escherichia coli [Hettwer 2002]
Names used in Thermotoga maritima: TrpA [Hettwer 2002]; TrpB1 [Hettwer 2002]; TrpB2 [Hettwer 2002]; trpB [Murciano-Calles 2016]; TrpB2o [Busch 2014]

References:
[Tang 2000] Tang, X.F.; Ezaki, S.; Atomi, H.; Imanaka, T. Biochemical analysis of a thermostable tryptophan synthase from a hyperthermophilic archaeon (2000), Eur. J. Biochem., 267, 6369-6377.
[Yamagata 2001] Yamagata, Y.; Ogasahara, K.; Hioki, Y.; Lee, S.J.; Nakagawa, A.; Nakamura, H.; Ishida, M.; Kuramitsu, S.; Yutani, K. Entropic stabilization of the tryptophan synthase alpha-subunit from a hyperthermophile, Pyrococcus furiosus. X-ray analysis and calorimetry (2001), J. Biol. Chem., 276, 11062-11071.
[Hettwer 2002] Hettwer, S.; Sterner, R. A novel tryptophan synthase beta-subunit from the hyperthermophile Thermotoga maritima. Quaternary structure, steady-state kinetics, and putative physiological role (2002), J. Biol. Chem., 277, 8194-8201.
[Ogasahara 2003] Ogasahara, K.; Ishida, M.; Yutani, K. Stimulated interaction between and subunits of tryptophan synthase from hyperthermophile enhances its thermal stability (2003), J. Biol. Chem., 278, 8922-8928.
[Lee 2005] Lee, S.J.; Ogasahara, K.; Ma, J.; Nishio, K.; Ishida, M.; Yamagata, Y.; Tsukihara, T.; Yutani, K. Conformational changes in the tryptophan synthase from a hyperthermophile upon alpha2beta2 complex formation: crystal structure of the complex (2005), Biochemistry, 44, 11417-11427.
[Hioki 2004] Hioki, Y.; Ogasahara, K.; Lee, S.J.; Ma, J.; Ishida, M.; Yamagata, Y.; Matsuura, Y.; Ota, M.; Ikeguchi, M.; Kuramitsu, S.; Yutani, K. The crystal structure of the tryptophan synthase beta subunit from the hyperthermophile Pyrococcus furiosus. Investigation of stabilization factors (2004), Eur. J. Biochem., 271, 2624-2635.
[Hiyama 2014a] Hiyama, T.; Sato, T.; Imanaka, T.; Atomi, H. The tryptophan synthase beta-subunit paralogs TrpB1 and TrpB2 in Thermococcus kodakarensis are both involved in tryptophan biosynthesis and indole salvage (2014), FEBS J., 281, 3113-3125.
[Murciano-Calles 2016] Murciano-Calles, J.; Romney, D.; Brinkmann-Chen, S.; Buller, A.; Arnold, F. A Panel of TrpB biocatalysts derived from tryptophan synthase through the transfer of mutations that mimic allosteric activation (2016), Angew. Chem. Int. Ed. Engl., 55, 11577-11581 .
[Busch 2014] Busch, F.; Rajendran, C.; Mayans, O.; Loeffler, P.; Merkl, R.; Sterner, R. TrpB2 enzymes are O-phospho-L-serine dependent tryptophan synthases (2014), Biochemistry, 53, 6078-6083 .
[Buller 2016] Buller, A.; Van Roye, P.; Murciano-Calles, J.; Arnold, F. tryptophan synthase uses an atypical mechanism to achieve substrate specificity (2016), Biochemistry, 55, 7043-7046 .
[Hiyama 2014b] Hiyama, T.; Sato, T.; Imanaka, T.; Atomi, H. The tryptophan synthase beta-subunit paralogs TrpB1 and TrpB2 in Thermococcus kodakarensis are both involved in tryptophan biosynthesis and indole salvage (2014), FEBS J., 281, 3113-3125 .
[Herger 2016] Herger, M.; Van Roye, P.; Romney, D.; Brinkmann-Chen, S.; Buller, A.; Arnold, F. Synthesis of beta-branched tryptophan analogues using an engineered subunit of tryptophan synthase (2016), J. Am. Chem. Soc., 138, 8388-8391 .
[Buller 2015] Buller, A.; Brinkmann-Chen, S.; Romney, D.; Herger, M.; Murciano-Calles, J.; Arnold, F. Directed evolution of the tryptophan synthase beta-subunit for stand-alone function recapitulates allosteric activation (2015), Proc. Natl. Acad. Sci. USA, 112, 14599-14604 .